VMR1 (SGD:S000001027)
GO-CAM causal activity model. Organism: Saccharomyces cerevisiae S288C.

Annotated activities:
- VMR1 has ABC-type xenobiotic transporter activity [sequence alignment: PMID 9020838]
- VMR1 acts in response to metal ion [mutant phenotype: PMID 20846144]
- VMR1 acts in xenobiotic detoxification by transmembrane export across the plasma membrane [genetic interaction: PMID 20846144]
Other statements:
- VMR1 (located in fungal-type vacuole membrane) [direct assay: PMID 23658021]
- VMR1 (located in mitochondrion) [high throughput direct assay: PMID 14576278]